MNXR190456: 3-oxoacyl-CoA reductase (18:0)

Reaction: (3S)-hydroxyoctadecanoyl-CoA + NADP(+) = 3-oxooctadecanoyl-CoA + H(+) + NADPH
Mass and charge balanced.
Compounds:
- (3S)-hydroxyoctadecanoyl-CoA (MNXM1103315; chebi:87561), C39H66N7O18P3S, charge -4, SMILES CCCCCCCCCCCCCCC[C@H](O)CC(=O)SCCNC(=O)CCNC(=O)[C@H](O)C(C)(C)COP(=O)([O-])OP(=O)([O-])OC[C@H]1O[C@@H](N2C=NC3=C2N=CN=C3N)[C@H](O)[C@@H]1OP(=O)([O-])[O-]
- NADP(+) (MNXM5; chebi:58349), C21H25N7O17P3, charge -3, SMILES NC(=O)C1=CC=C[N+]([C@@H]2O[C@H](COP(=O)([O-])OP(=O)([O-])OC[C@H]3O[C@@H](N4C=NC5=C4N=CN=C5N)[C@H](OP(=O)([O-])[O-])[C@@H]3O)[C@@H](O)[C@H]2O)=C1
- 3-oxooctadecanoyl-CoA (MNXM1104572; chebi:71407), C39H64N7O18P3S, charge -4, SMILES CCCCCCCCCCCCCCCC(=O)CC(=O)SCCNC(=O)CCNC(=O)[C@H](O)C(C)(C)COP(=O)([O-])OP(=O)([O-])OC[C@H]1O[C@@H](N2C=NC3=C2N=CN=C3N)[C@H](O)[C@@H]1OP(=O)([O-])[O-]
- H(+) (MNXM1; mnx:PROTON), H, charge 1, SMILES [H+]
- NADPH (MNXM738702; chebi:57783), C21H26N7O17P3, charge -4, SMILES NC(=O)C1=CN([C@@H]2O[C@H](COP(=O)([O-])OP(=O)([O-])OC[C@H]3O[C@@H](N4C=NC5=C4N=CN=C5N)[C@H](OP(=O)([O-])[O-])[C@@H]3O)[C@@H](O)[C@H]2O)C=CC1
EC numbers: 1.1.1.330 (very-long-chain 3-oxoacyl-CoA reductase)

The same reaction in each source database:
- BiGG 3OACOAR (3-oxoacyl-CoA reductase (18:0)): (S)-3-Hydroxyoctadecanoyl-CoA + Nicotinamide adenine dinucleotide phosphate = 3-Oxooctadecanoyl-CoA + H+ + Nicotinamide adenine dinucleotide phosphate - reduced
- ModelSEED rxn34618 (3-oxoacyl-CoA reductase (18:0); R_3OACOAR): NADPH + H+ + 3-Oxostearoyl-CoA = NADP + (S)-3-Hydroxyoctadecanoyl-CoA
